Equation: a phenolic steroid + 3'-phosphoadenylyl sulfate = a phenolic steroid 3-O-sulfate + adenosine 3',5'-bisphosphate + H(+)
Left side:
- a phenolic steroid [phenolic steroid]: CHEBI:177917; formula C18H23OR, charge 0; SMILES *C1CCC2C3CCc4cc(O)ccc4C3CCC12C
- 3'-phosphoadenylyl sulfate [3'-phosphonato-5'-adenylyl sulfate(4−)]: CHEBI:58339; formula C10H11N5O13P2S, charge -4; SMILES Nc1ncnc2c1ncn2[C@@H]1O[C@H](COP(=O)([O-])OS(=O)(=O)[O-])[C@@H](OP(=O)([O-])[O-])[C@H]1O
Right side:
- a phenolic steroid 3-O-sulfate [phenolic steroid 3-O-sulfate(1−)]: CHEBI:177918; formula C18H22O4SR, charge -1; SMILES *C1CCC2C3CCc4cc(OS(=O)(=O)[O-])ccc4C3CCC12C
- adenosine 3',5'-bisphosphate [adenosine 3',5'-bismonophosphate(4−)]: CHEBI:58343; formula C10H11N5O10P2, charge -4; SMILES Nc1ncnc2c1ncn2[C@@H]1O[C@H](COP(=O)([O-])[O-])[C@@H](OP(=O)([O-])[O-])[C@H]1O
- H(+) [hydron]: CHEBI:15378; formula H, charge 1; SMILES [H+]
Reaction SMILES (left to right): *C1CCC2C3CCC4=CC(O)=CC=C4C3CCC12C.NC1=NC=NC2=C1N=CN2[C@@H]1O[C@H](COP(=O)([O-])OS(=O)(=O)[O-])[C@@H](OP(=O)([O-])[O-])[C@H]1O>>*C1CCC2C3CCC4=CC(OS(=O)(=O)[O-])=CC=C4C3CCC12C.NC1=NC=NC2=C1N=CN2[C@@H]1O[C@H](COP(=O)([O-])[O-])[C@@H](OP(=O)([O-])[O-])[C@H]1O.[H+]
Status: approved, chemically balanced.
Specific form of: a phenol + 3'-phosphoadenylyl sulfate = an aryl sulfate + adenosine 3',5'-bisphosphate + H(+) (RHEA:12164)
General form of 2 reaction(s):
- estrone + 3'-phosphoadenylyl sulfate = estrone 3-sulfate + adenosine 3',5'-bisphosphate + H(+) (RHEA:15973)
- 17beta-estradiol + 3'-phosphoadenylyl sulfate = 17beta-estradiol 3-sulfate + adenosine 3',5'-bisphosphate + H(+) (RHEA:52372)

Literature: PMID:6932974

Enzyme classification: EC 2.8.2.15, steroid sulfotransferase
Gene Ontology function: GO:0050294 steroid sulfotransferase activity
Cross-references: MetaCyc STEROID-SULFOTRANSFERASE-RXN; KEGG R03946
Rhea entry RHEA:68460.
